Reaction: NADP+ + (3R)-3-Hydroxypalmitoyl-[acyl-carrier protein] <-> H+ + NADPH + 3-Oxohexadecanoyl-[acp] (SABIO-RK)